# Immune tissues
Organism: Homo sapiens
Source: UniProt tissue, tissue

Members (5):
1. HVCN1, IL4I1, P2RX7, SUMO4, UNC5B